A compound

## Properties
Formula: C75H62O30
Exact mass: 1442.3326
Mol weight: 1443.27

This compound is Cinnamtannin A3.
KEGG compound C17626

## Cross-references
PubChem: 96023970
ChEBI: 81228
KNApSAcK: C00009109
